Curated chemical-gene interactions, Comparative Toxicogenomics Database
Organism: Mus musculus

The compound results in decreased expression of protein:
- Nos2, Ppara, Ptgs2, Rela, Srebf1, Srebf2 (PMID 21155823)
- Bax, Casp3, Hmox1, Nfe2l2 (PMID 22969821)
- Cyba, Nox4 (PMID 21372389)
- Fabp4, Pparg (PMID 25031044)
- Tgfb1 (PMID 21635261)

The compound results in decreased expression of mRNA:
- Acaca, Fas, Hmgcr (PMID 21155823)
- Pparg (PMID 25031044)

The compound affects the expression of protein:
- Bdnf, Creb1, Kdr, Vegfa (PMID 20637274)

The compound affects the expression of mRNA:
- Kdr, Vegfa (PMID 20637274)
- Bdnf (PMID 22083044)

The compound results in decreased expression of mRNA alternative form:
- Fasn (PMID 25031044)

The compound affects the expression of protein modified form:
- Grin1 (PMID 20637274)

The compound results in increased expression of:
- Ppara (PMID 20363309)

The compound results in decreased expression of:
- Srebf1 (PMID 20363309)

Effects on cell and tissue processes:
- the compound affects creatinine metabolic process, in Serum (PMID 21635261)
- the compound affects glucose homeostasis, in Serum (PMID 21155823, 21635261)
- the compound affects learning or memory, in Brain (PMID 22083044)
- the compound affects lipid homeostasis, in Serum (PMID 21155823)
- the compound results in increased negative regulation of fat cell differentiation, in 3T3-L1 Cells (PMID 25031044)
- the compound results in increased negative regulation of nitric oxide biosynthetic process, in Serum (PMID 15158582)
- the compound results in increased negative regulation of superoxide anion generation, in Serum (PMID 15158582)
- the compound results in decreased neuron death, in CA1 Region, Hippocampal (PMID 19276616)
- the compound results in decreased platelet aggregation, in Blood Platelets (PMID 11995937)
- the compound results in increased positive regulation of glutathione peroxidase activity, in Kidney (PMID 15158582)
- the compound results in increased positive regulation of superoxide dismutase activity, in Liver (PMID 15158582)
- the compound affects production of molecular mediator involved in inflammatory response, in Liver (PMID 21372389)

Compound: Kangen-karyu (MeSH C468270)
